Pathway figure: Integrin signalling pathway
Paper: Cerebral cavernous malformations: from molecular pathogenesis to genetic counselling and clinical management. Remco A Haasdijk, et al. Eur J Hum Genet. 2012 Feb;20(2):134-140. PMC3260921, Figure 2
Text mining of the figure suggests these Homo sapiens genes: STK25, PDCD10, KRIT1, STK24, CDH5, RHOA

Caption: Integrin signalling pathway. (a) Cell–cell adhesion. HEG1 receptor, heart of glass type 1 receptor; KRIT1, k-rev interaction trapped protein 1; PDCD10, programmed cell death 10; STK24/25, serine/threonine protein kinase; TCF, T-cell factor protein. (—∣) inhibition; ( → ) stimulation; (↔) interaction. (b) Cell-extracellular matrix adhesion. ICAP1α, α isoform of the β1-integrin regulator integrin cytoplasmic adaptor protein 1; KRIT1, k-rev interaction trapped protein 1; PDCD10, programmed cell death 10; PTB, phosphotyrosine-binding domain. (—∣) inhibition; ( → ) stimulation; (↔) interaction.
